Reactions and enzymes of one metabolic pathway
1. ATP + salicylate = diphosphate + (2-hydroxybenzoyl)adenylate
   enzyme: salicylate-[aryl-carrier protein] ligase (EC 6.2.1.61); salicylate-CoA ligase (EC 6.2.1.65); 2,3-dihydroxybenzoate-[aryl-carrier protein] ligase (EC 6.2.1.71) [Escherichia coli K-12 entE; Bacillus subtilis subsp. subtilis str. 168 dhbE]; no enzyme assigned
   note: natural substrates
   ids: MetaCyc RXN-11113; BRENDA BR53008,BR53122
2. ATP + L-threonine = diphosphate + (L-threonyl)adenylate
   enzyme: valine-tRNA ligase (EC 6.1.1.9) [Homo sapiens VARS1, VARS2; Mus musculus Vars1, Vars2; Saccharomyces cerevisiae S288C VAS1; Escherichia coli K-12 valS; Arabidopsis thaliana TWN2, EMB2247; Bacillus subtilis subsp. subtilis str. 168 valS]; L-threonine-[L-threonyl-carrier protein] ligase (EC 6.2.1.70) [Bacillus subtilis subsp. subtilis str. 168 dhbF]; no enzyme assigned
   note: natural substrates
   ids: MetaCyc RXN-9377; SABIO-RK 15991; BRENDA BR53315
3. (salicyl)adenylate + [PmsE non-ribosomal peptide synthase] = salicyl-[PmsE non-ribosomal peptide synthase] + AMP + H+
   enzyme: no enzyme assigned
   note: natural substrates, generic, protein
   ids: MetaCyc RXN-19434
4. histamine + dioxygen + NADPH = N-hydroxyhistamine + NADP+ + H2O
   enzyme:  (EC 1.14.13.M66)
   note: natural substrates
   ids: MetaCyc RXN-19438
5. (L-threonyl)adenylate + [PmsG non-ribosomal peptide synthase] = L-threonyl-[PmsG non-ribosomal peptide synthase] + AMP + H+
   enzyme: no enzyme assigned
   note: natural substrates, generic, protein
   ids: MetaCyc RXN-19435
6. salicyl-[PmsE non-ribosomal peptide synthase] + L-threonyl-[PmsG non-ribosomal peptide synthase] = salicyl-N-threonyl-[PmsG non-ribosomal peptide synthase protein] + [PmsE non-ribosomal peptide synthase] + H+
   enzyme:  (EC 2.3.1)
   note: natural substrates, generic, protein
   ids: MetaCyc RXN-19436
7. N-hydroxyhistamine + salicylmethyloxazolinyl-[PmsG non-ribosomal peptide synthase] = pre-pseudomonine + [PmsG non-ribosomal peptide synthase]
   enzyme: no enzyme assigned
   note: natural substrates, generic, protein
   ids: MetaCyc RXN-19439
8. salicyl-N-threonyl-[PmsG non-ribosomal peptide synthase protein] = salicylmethyloxazolinyl-[PmsG non-ribosomal peptide synthase] + H2O
   enzyme:  (EC 3.3.2)
   note: natural substrates, generic, protein
   ids: MetaCyc RXN-19437
9. pre-pseudomonine = pseudomonine
   enzyme: no enzyme assigned
   note: natural substrates
   ids: MetaCyc RXN-19433
Gene names in square brackets are Swiss-Prot proteins with that EC number.

Pathway: pseudomonine biosynthesis (MetaCyc pathway; reactions matched in BKMS-react)